A glycan

[Properties]
* Mass: 1184.1 (Cer)
* Composition: (Gal)2 (GalNAc)2 (Glc)1 (Neu5Ac)1 (Cer)1

Name of this glycan: Gpent1a
KEGG glycan G01150
Also called: IV3NeuAc-Gg5-Cer; (Gal)2 (GalNAc)2 (Glc)1 (Neu5Ac)1 (Cer)1
